Pathway figure: Interactions between the DNA Damage Response and the Telomere Complex in Carcinogenesis: A Hypothesis
Paper: Interactions between the DNA Damage Response and the Telomere Complex in Carcinogenesis: A Hypothesis. Antonio Torres-Montaner. Curr Issues Mol Biol. 2023 Sep;45(9):7582-7616. PMC10527771, F1

Caption: Main circuits of the PI3K/AKT pathway and its connection to DSBs.
